Ppp1r8 (MGI:MGI:2140494)
Organism: Mus musculus
Type: Gene Ontology causal activity model

Annotated activities:
- Ppp1r8 acts causally upstream of or within cell population proliferation (occurs in extraembryonic ectoderm; acts on population of ectodermal cell) [mutant phenotype: PMID 15199142]
- Ppp1r8 acts causally upstream of or within cell population proliferation (occurs in embryo ectoderm; acts on population of ectodermal cell) [mutant phenotype: PMID 15199142]
- Ppp1r8 has protein binding; input Ppp1cc [physical interaction: PMID 14640981]
- Ppp1r8 has protein phosphatase regulator activity [direct assay: PMID 14640981]